Organism: Arabidopsis thaliana
Source: PlantGSEA

Genes (167):
ABCG18, ACA4, ACR4, ADK2, AGAL1, AGP10, AGP9, AIR12, AR192, AT1G01300, AT1G02190, AT1G09200, AT1G12080, AT1G16000, AT1G21440, AT1G31550, AT1G48280, AT1G48330, AT1G55260, AT1G64880, AT1G65370, AT1G65920, AT1G67720, AT1G75900, AT1G77060,
AT1G77750, AT2G02780, AT2G18400, AT2G19750, AT2G21640, AT2G26440, AT2G32650, AT2G33180, AT2G43030, AT3G02500, AT3G04920, AT3G05910, AT3G09470, AT3G14240, AT3G16370, AT3G17160, AT3G18680, AT3G18760, AT3G22210, AT3G27360, AT3G28900, AT3G47650, AT3G53140, AT3G62860, AT4G01310,
AT4G01410, AT4G02930, AT4G11100, AT4G17560, AT4G30330, AT4G35850, AT4G38370, AT5G05600, AT5G10390, AT5G10400, AT5G13520, AT5G16060, AT5G22440, AT5G39800, AT5G40080, AT5G45650, AT5G46160, AT5G47190, AT5G49555, AT5G51950, AT5G52280, AT5G52970, AT5G54970, AT5G59690, AT5G59970,
AT5G65220, AT5G65360, ATNTT2, BXL1, CCL, CER1, CPN60A, CPN60B, Cpn60beta2, CYTC6A, DECOY, DI21, DWF1, EDA40, ELP, emb1211, emb2394, emb2726, EMB3108, ENDO3, EXPA15, EXPA6, FdC1, FLN1, FLN2,
FSD3, GDCH, GDPD2, GLN1.3, HHP2, HPT1, HSP60, HSP60-2, HTA13, HTA6, HTA8, HTB2, HY2, JAZ7, LUT1, MAP1C, MLP423, mtHsc70-1, MYB24, NACA2, NDPK2, NFD6, NOL, NTT1, OEP16-1,
OVA1, PCNA2, PDE312, PGIP2, PHB1, PHB6, PME3, PnsL1, PPa6, PPR336, PRL, PSRP2, PSRP4, PSRP6, PTAC12, PTAC18, PTR3, RBP31, RCI2A, RGL1, RNR1, RPL15, RPL21C, RPL4, RPL9,
SCPL34, SIM, SIP2, sks4, SSR16, ST2A, STR18, SWEET8, TGG1, TGG2, TIM10, TIM9, TMK1, TSO2, UGT74D1, UVR8, WNK1

Set: KRAM_NECTARY_MLN/ILN_DN
Down -regulated genes displaying differential expression between mature and immature lateral nectaries - MLN/ ILN . (Table S9 PubmedID:19604393)
Collection: Literature
